MNXR114037: (2S)-2,3-dihydroxypropane-1-sulfonate:NAD+ 3-oxidoreductase

Reaction: NADH (MNXM10) + (2S)-3-sulfolactaldehyde (MNXM145743) + H(+) (MNXM1) = (2S)-3-sulfopropanediol (MNXM13761) + NAD(+) (MNXM8)
Mass and charge balanced.
Compounds:
- NADH (MNXM10; chebi:57945), C21H27N7O14P2, charge -2, SMILES NC(=O)C1=CN([C@@H]2O[C@H](COP(=O)([O-])OP(=O)([O-])OC[C@H]3O[C@@H](N4C=NC5=C4N=CN=C5N)[C@H](O)[C@@H]3O)[C@@H](O)[C@H]2O)C=CC1
- (2S)-3-sulfolactaldehyde (MNXM145743; chebi:90109), C3H5O5S, charge -1, SMILES O=C[C@H](O)CS(=O)(=O)[O-]
- H(+) (MNXM1; mnx:PROTON), H, charge 1, SMILES [H+]
- (2S)-3-sulfopropanediol (MNXM13761; chebi:176527), C3H7O5S, charge -1, SMILES O=S(=O)([O-])C[C@@H](O)CO
- NAD(+) (MNXM8; chebi:57540), C21H26N7O14P2, charge -1, SMILES NC(=O)C1=CC=C[N+]([C@@H]2O[C@H](COP(=O)([O-])OP(=O)([O-])OC[C@H]3O[C@@H](N4C=NC5=C4N=CN=C5N)[C@H](O)[C@@H]3O)[C@@H](O)[C@H]2O)=C1
EC numbers: 1.1.1.373 (sulfolactaldehyde 3-reductase)

The same reaction in each source database:
- KEGG R10719 ((2S)-2,3-dihydroxypropane-1-sulfonate:NAD+ 3-oxidoreductase): (2S)-2,3-Dihydroxypropane-1-sulfonate + NAD+ <=> (2S)-3-Sulfolactaldehyde + NADH + H+
- MetaCyc RXN-15299: (2S)-2,3-dihydroxypropane-1-sulfonate + NAD+ <= (2S)-3-sulfolactaldehyde + NADH + H+
- Rhea 40511: (2S)-3-sulfopropanediol + NAD(+) = (2S)-3-sulfolactaldehyde + NADH + H(+)
- ModelSEED rxn40453 (2,3-dihydroxypropane-1-sulfonate:NAD+ 3-oxidoreductase): NAD + 2,3-Dihydroxypropane-1-sulfonate = NADH + H+ + 2-Hydroxy-3-oxopropane-1-sulfonate
